SDCBP: pathway-derived functional interactions
Reactome functional interaction network. Organism: Homo sapiens.

SDCBP is acted on by [expression control] GATA2.
SDCBP is functionally linked, without direction, to [same complex, shared input] EFNB1, EFNB2, EFNB3, EPHB1, EPHB2, EPHB3, EPHB4, EPHB6, IL5, NFASC, PDCD6IP, SDC1, SDC2.
SDCBP is functionally linked, without direction, to [same complex] IL5RA.
SDCBP is functionally linked, without direction, to [same reaction] FLOT1, FLOT2.
SDCBP is inhibited by (-) [inhibition, same complex, shared input] SDC4.